Organism: Bifidobacterium longum (strain DJO10A)

Sub-pathway: UMP from uracil
Step 1 of 1: Uracil phosphoribosyltransferase, gene upp (BLD_1589), UniProt B3DPH5, EC 2.4.2.9
  UMP + diphosphate = 5-phospho-alpha-D-ribose 1-diphosphate + uracil [RHEA:13017]
  Cofactors: Mg(2+)
  Regulation: Allosterically activated by GTP.
  Evidence for the pathway: by sequence model

Pathway: UMP biosynthesis via salvage pathway (pyrimidine metabolism) in Bifidobacterium longum (strain DJO10A).
